Ppfia4 (MGI:MGI:1915757)
Organism: Mus musculus
Type: Gene Ontology causal activity model

Annotated activities:
- Ppfia4 has protein binding; input Grip1 [physical interaction: PMID 19013515]
- Ppfia4 has protein binding; input Erc2 [physical interaction: PMID 23791195]